CDK13: innate immunity interactions
Curated in InnateDB. Organism: Homo sapiens.

CDK13 interacts with CCNK (physical association). anti tag coimmunoprecipitation, epithelial cell, embryonic kidney cell line, PMID 22988298